UMP biosynthesis via de novo pathway in Dichelobacter nodosus (strain VCS1703A)

Class: Pyrimidine metabolism

Sub-pathway: (S)-dihydroorotate from bicarbonate
Step 2 of 3: Aspartate carbamoyltransferase catalytic subunit, gene pyrB (DNO_0490), UniProt A5EVP6, EC 2.1.3.2
  carbamoyl phosphate + L-aspartate = N-carbamoyl-L-aspartate + phosphate + H(+) [RHEA:20013]
  Function: Catalyzes the condensation of carbamoyl phosphate and aspartate to form carbamoyl aspartate and inorganic phosphate, the committed step in the de novo pyrimidine nucleotide biosynthesis pathway.
  Evidence for the pathway: by sequence model

Sub-pathway: orotate from (S)-dihydroorotate (quinone route)
Step 1 of 1: Dihydroorotate dehydrogenase (quinone), gene pyrD (DNO_0669), UniProt A5EV79, EC 1.3.5.2
  (S)-dihydroorotate + a quinone = orotate + a quinol [RHEA:30187]
  Cofactors: FMN
  Location: Cell membrane; Peripheral membrane protein
  Evidence for the pathway: by sequence model

Sub-pathway: UMP from orotate
Step 1 of 2: Orotate phosphoribosyltransferase, gene pyrE (DNO_0919), UniProt A5EY64, EC 2.4.2.10
  orotidine 5'-phosphate + diphosphate = orotate + 5-phospho-alpha-D-ribose 1-diphosphate [RHEA:10380]
  Cofactors: Mg(2+)
  Evidence for the pathway: by sequence model
Step 2 of 2: Orotidine 5'-phosphate decarboxylase, gene pyrF (DNO_0564), UniProt A5EVH6, EC 4.1.1.23
  orotidine 5'-phosphate + H(+) = UMP + CO2 [RHEA:11596]
  Function: Catalyzes the decarboxylation of orotidine 5'-monophosphate (OMP) to uridine 5'-monophosphate (UMP).
  Evidence for the pathway: by sequence model
